PathWhiz transport with no transporter recorded (Rattus norvegicus)

PE(15:0/20:4(5Z,8Z,11Z,14Z)): Endoplasmic Reticulum Membrane <=> Mitochondrial Inner Membrane
PS(15:0/20:4(8Z,11Z,14Z,17Z)): Endoplasmic Reticulum Membrane => Mitochondrial Inner Membrane
PE(15:0/20:4(8Z,11Z,14Z,17Z)): Endoplasmic Reticulum Membrane <=> Mitochondrial Inner Membrane
PS(15:0/20:5(5Z,8Z,11Z,14Z,17Z)): Endoplasmic Reticulum Membrane => Mitochondrial Inner Membrane
PE(15:0/20:5(5Z,8Z,11Z,14Z,17Z)): Endoplasmic Reticulum Membrane <=> Mitochondrial Inner Membrane
PS(15:0/22:0): Endoplasmic Reticulum Membrane => Mitochondrial Inner Membrane
PE(15:0/22:0): Endoplasmic Reticulum Membrane <=> Mitochondrial Inner Membrane
PS(15:0/22:1(13Z)): Endoplasmic Reticulum Membrane => Mitochondrial Inner Membrane
PE(15:0/22:1(13Z)): Endoplasmic Reticulum Membrane <=> Mitochondrial Inner Membrane
PS(15:0/22:2(13Z,16Z)): Endoplasmic Reticulum Membrane => Mitochondrial Inner Membrane
PE(15:0/22:2(13Z,16Z)): Endoplasmic Reticulum Membrane <=> Mitochondrial Inner Membrane
PS(15:0/22:4(7Z,10Z,13Z,16Z)): Endoplasmic Reticulum Membrane => Mitochondrial Inner Membrane
PE(15:0/22:4(7Z,10Z,13Z,16Z)): Endoplasmic Reticulum Membrane <=> Mitochondrial Inner Membrane
PS(15:0/22:5(4Z,7Z,10Z,13Z,16Z)): Endoplasmic Reticulum Membrane => Mitochondrial Inner Membrane
PE(15:0/22:5(4Z,7Z,10Z,13Z,16Z)): Endoplasmic Reticulum Membrane <=> Mitochondrial Inner Membrane
PS(15:0/22:5(7Z,10Z,13Z,16Z,19Z)): Endoplasmic Reticulum Membrane => Mitochondrial Inner Membrane
PE(15:0/22:5(7Z,10Z,13Z,16Z,19Z)): Endoplasmic Reticulum Membrane <=> Mitochondrial Inner Membrane
PS(15:0/22:6(4Z,7Z,10Z,13Z,16Z,19Z)): Endoplasmic Reticulum Membrane => Mitochondrial Inner Membrane
PE(15:0/22:6(4Z,7Z,10Z,13Z,16Z,19Z)): Endoplasmic Reticulum Membrane <=> Mitochondrial Inner Membrane
PS(15:0/24:0): Endoplasmic Reticulum Membrane => Mitochondrial Inner Membrane
PE(15:0/24:0): Endoplasmic Reticulum Membrane <=> Mitochondrial Inner Membrane
PS(15:0/24:1(15Z)): Endoplasmic Reticulum Membrane => Mitochondrial Inner Membrane
PE(15:0/24:1(15Z)): Endoplasmic Reticulum Membrane <=> Mitochondrial Inner Membrane
PS(16:0/16:1(9Z)): Endoplasmic Reticulum Membrane => Mitochondrial Inner Membrane
PE(16:0/16:1(9Z)): Endoplasmic Reticulum Membrane <=> Mitochondrial Inner Membrane
PS(16:0/18:0): Endoplasmic Reticulum Membrane => Mitochondrial Inner Membrane
PE(16:0/18:0): Endoplasmic Reticulum Membrane <=> Mitochondrial Inner Membrane
PS(16:0/18:1(11Z)): Endoplasmic Reticulum Membrane => Mitochondrial Inner Membrane
PE(16:0/18:1(11Z)): Endoplasmic Reticulum Membrane <=> Mitochondrial Inner Membrane
PS(16:0/18:1(9Z)): Endoplasmic Reticulum Membrane => Mitochondrial Inner Membrane
PE(16:0/18:1(9Z)): Endoplasmic Reticulum Membrane <=> Mitochondrial Inner Membrane
PS(16:0/18:2(9Z,12Z)): Endoplasmic Reticulum Membrane => Mitochondrial Inner Membrane
PE(16:0/18:2(9Z,12Z)): Endoplasmic Reticulum Membrane <=> Mitochondrial Inner Membrane
PS(16:0/18:3(6Z,9Z,12Z)): Endoplasmic Reticulum Membrane => Mitochondrial Inner Membrane
PE(16:0/18:3(6Z,9Z,12Z)): Endoplasmic Reticulum Membrane <=> Mitochondrial Inner Membrane
PS(16:0/18:3(9Z,12Z,15Z)): Endoplasmic Reticulum Membrane => Mitochondrial Inner Membrane
PE(16:0/18:3(9Z,12Z,15Z)): Endoplasmic Reticulum Membrane <=> Mitochondrial Inner Membrane
PS(16:0/18:4(6Z,9Z,12Z,15Z)): Endoplasmic Reticulum Membrane => Mitochondrial Inner Membrane
PE(16:0/18:4(6Z,9Z,12Z,15Z)): Endoplasmic Reticulum Membrane <=> Mitochondrial Inner Membrane
PS(16:0/20:0): Endoplasmic Reticulum Membrane => Mitochondrial Inner Membrane
PE(16:0/20:0): Endoplasmic Reticulum Membrane <=> Mitochondrial Inner Membrane
PS(16:0/20:1(11Z)): Endoplasmic Reticulum Membrane => Mitochondrial Inner Membrane
PE(16:0/20:1(11Z)): Endoplasmic Reticulum Membrane <=> Mitochondrial Inner Membrane
PS(16:0/20:2(11Z,14Z)): Endoplasmic Reticulum Membrane => Mitochondrial Inner Membrane
PE(16:0/20:2(11Z,14Z)): Endoplasmic Reticulum Membrane <=> Mitochondrial Inner Membrane
PS(16:0/20:3(5Z,8Z,11Z)): Endoplasmic Reticulum Membrane => Mitochondrial Inner Membrane
PE(16:0/20:3(5Z,8Z,11Z)): Endoplasmic Reticulum Membrane <=> Mitochondrial Inner Membrane
PS(16:0/20:3(8Z,11Z,14Z)): Endoplasmic Reticulum Membrane => Mitochondrial Inner Membrane
PE(16:0/20:3(8Z,11Z,14Z)): Endoplasmic Reticulum Membrane <=> Mitochondrial Inner Membrane
PS(16:0/20:4(5Z,8Z,11Z,14Z)): Endoplasmic Reticulum Membrane => Mitochondrial Inner Membrane
PE(16:0/20:4(5Z,8Z,11Z,14Z)): Endoplasmic Reticulum Membrane <=> Mitochondrial Inner Membrane
PS(16:0/20:4(8Z,11Z,14Z,17Z)): Endoplasmic Reticulum Membrane => Mitochondrial Inner Membrane
PE(16:0/20:4(8Z,11Z,14Z,17Z)): Endoplasmic Reticulum Membrane <=> Mitochondrial Inner Membrane
PS(16:0/20:5(5Z,8Z,11Z,14Z,17Z)): Endoplasmic Reticulum Membrane => Mitochondrial Inner Membrane
PE(16:0/20:5(5Z,8Z,11Z,14Z,17Z)): Endoplasmic Reticulum Membrane <=> Mitochondrial Inner Membrane
PS(16:0/22:0): Endoplasmic Reticulum Membrane => Mitochondrial Inner Membrane
PE(16:0/22:0): Endoplasmic Reticulum Membrane <=> Mitochondrial Inner Membrane
PS(16:0/22:1(13Z)): Endoplasmic Reticulum Membrane => Mitochondrial Inner Membrane
PE(16:0/22:1(13Z)): Endoplasmic Reticulum Membrane <=> Mitochondrial Inner Membrane
PS(16:0/22:2(13Z,16Z)): Endoplasmic Reticulum Membrane => Mitochondrial Inner Membrane
PE(16:0/22:2(13Z,16Z)): Endoplasmic Reticulum Membrane <=> Mitochondrial Inner Membrane
PS(16:0/22:4(7Z,10Z,13Z,16Z)): Endoplasmic Reticulum Membrane => Mitochondrial Inner Membrane
PE(16:0/22:4(7Z,10Z,13Z,16Z)): Endoplasmic Reticulum Membrane <=> Mitochondrial Inner Membrane
PS(16:0/22:5(4Z,7Z,10Z,13Z,16Z)): Endoplasmic Reticulum Membrane => Mitochondrial Inner Membrane
PE(16:0/22:5(4Z,7Z,10Z,13Z,16Z)): Endoplasmic Reticulum Membrane <=> Mitochondrial Inner Membrane
PS(16:0/22:5(7Z,10Z,13Z,16Z,19Z)): Endoplasmic Reticulum Membrane => Mitochondrial Inner Membrane
PE(16:0/22:5(7Z,10Z,13Z,16Z,19Z)): Endoplasmic Reticulum Membrane <=> Mitochondrial Inner Membrane
PS(16:0/22:6(4Z,7Z,10Z,13Z,16Z,19Z)): Endoplasmic Reticulum Membrane => Mitochondrial Inner Membrane
PE(16:0/22:6(4Z,7Z,10Z,13Z,16Z,19Z)): Endoplasmic Reticulum Membrane <=> Mitochondrial Inner Membrane
PS(16:0/24:0): Endoplasmic Reticulum Membrane => Mitochondrial Inner Membrane
PE(16:0/24:0): Endoplasmic Reticulum Membrane <=> Mitochondrial Inner Membrane
PS(16:0/24:1(15Z)): Endoplasmic Reticulum Membrane => Mitochondrial Inner Membrane
PE(16:0/24:1(15Z)): Endoplasmic Reticulum Membrane <=> Mitochondrial Inner Membrane
PS(16:1(9Z)/16:1(9Z)): Endoplasmic Reticulum Membrane => Mitochondrial Inner Membrane
PE(16:1(9Z)/16:1(9Z)): Endoplasmic Reticulum Membrane <=> Mitochondrial Inner Membrane
PS(16:1(9Z)/18:0): Endoplasmic Reticulum Membrane => Mitochondrial Inner Membrane
PE(16:1(9Z)/18:0): Endoplasmic Reticulum Membrane <=> Mitochondrial Inner Membrane
PS(16:1(9Z)/18:1(11Z)): Endoplasmic Reticulum Membrane => Mitochondrial Inner Membrane
PE(16:1(9Z)/18:1(11Z)): Endoplasmic Reticulum Membrane <=> Mitochondrial Inner Membrane
PS(16:1(9Z)/18:1(9Z)): Endoplasmic Reticulum Membrane => Mitochondrial Inner Membrane
PE(16:1(9Z)/18:1(9Z)): Endoplasmic Reticulum Membrane <=> Mitochondrial Inner Membrane
PS(16:1(9Z)/18:2(9Z,12Z)): Endoplasmic Reticulum Membrane => Mitochondrial Inner Membrane
PE(16:1(9Z)/18:2(9Z,12Z)): Endoplasmic Reticulum Membrane <=> Mitochondrial Inner Membrane
PS(16:1(9Z)/18:3(6Z,9Z,12Z)): Endoplasmic Reticulum Membrane => Mitochondrial Inner Membrane
PE(16:1(9Z)/18:3(6Z,9Z,12Z)): Endoplasmic Reticulum Membrane <=> Mitochondrial Inner Membrane
PS(16:1(9Z)/18:3(9Z,12Z,15Z)): Endoplasmic Reticulum Membrane => Mitochondrial Inner Membrane
PE(16:1(9Z)/18:3(9Z,12Z,15Z)): Endoplasmic Reticulum Membrane <=> Mitochondrial Inner Membrane
PS(16:1(9Z)/18:4(6Z,9Z,12Z,15Z)): Endoplasmic Reticulum Membrane => Mitochondrial Inner Membrane
PE(16:1(9Z)/18:4(6Z,9Z,12Z,15Z)): Endoplasmic Reticulum Membrane <=> Mitochondrial Inner Membrane
PS(16:1(9Z)/20:0): Endoplasmic Reticulum Membrane => Mitochondrial Inner Membrane
PE(16:1(9Z)/20:0): Endoplasmic Reticulum Membrane <=> Mitochondrial Inner Membrane
PS(16:1(9Z)/20:1(11Z)): Endoplasmic Reticulum Membrane => Mitochondrial Inner Membrane
PE(16:1(9Z)/20:1(11Z)): Endoplasmic Reticulum Membrane <=> Mitochondrial Inner Membrane
PS(16:1(9Z)/20:2(11Z,14Z)): Endoplasmic Reticulum Membrane => Mitochondrial Inner Membrane
PE(16:1(9Z)/20:2(11Z,14Z)): Endoplasmic Reticulum Membrane <=> Mitochondrial Inner Membrane
PS(16:1(9Z)/20:3(5Z,8Z,11Z)): Endoplasmic Reticulum Membrane => Mitochondrial Inner Membrane
PE(16:1(9Z)/20:3(5Z,8Z,11Z)): Endoplasmic Reticulum Membrane <=> Mitochondrial Inner Membrane
PS(16:1(9Z)/20:3(8Z,11Z,14Z)): Endoplasmic Reticulum Membrane => Mitochondrial Inner Membrane
PE(16:1(9Z)/20:3(8Z,11Z,14Z)): Endoplasmic Reticulum Membrane <=> Mitochondrial Inner Membrane